Relations of Homo sapiens H4C9 in NCI Pathway Interaction Database, through Pathway Commons
The pairs below are inferred automatically from reactions and complexes. Any citations are for those, not for the pair itself.

H4C9 has its state changed by HDAC10 [PMID 8843877, 9139820, 9150135, 9150137, 9651585, 9790534 and 51 more]; HDAC9.